Automatic matches of the figure's words to Homo sapiens gene names (unchecked): ACSM3, METTL2B

Caption: Reconstruction of sulfur metabolism in C. perfringens. We used the genomic data, growth assays and expression profiling to propose a tentative reconstruction of sulfur metabolism in C. perfringens. The cpe numbers for C. perfringens genes (strain 13) correspond to those of ClostriDB http://xbase.bham.ac.uk/clostridb/. The genes were renamed according to B. subtilis orthologues. The steps present in B. subtilis but absent in C. perfringens (sulfate assimilation and methionine biosynthesis by transsulfuration) are indicated by grey crossed arrows. A dotted arrow indicated the possible existence of a pathway. "?" indicates a step or a pathway for which a gene is lacking or remains to be identified. Serine O-acetyltransferase, cysE; OAS-thiol-lyase, cysK; anaerobic sulfite reductase, asrABC; glutamate-cysteine ligase/glutathione synthetase, gshAB ; SAM synthase, metK; adenosyl-homocysteine nucleosidase, mtnN; S-ribosyl-homocysteine lyase, luxS; cystathionine β-synthase, mccA; cystathionine γ-lyase, mccB. The following genes are absent from the genome of C. perfringens: metI (cystathionine β-synthase); metC (cystathionine β-lyase); metE (methionine synthase). AI-2, autoinducer 2; OAS, O-acetyl-serine; SAM, S-adenosyl-methionine; SAH, S-adenosyl-homocysteine; SRH, S-ribosyl-homocysteine. Ext means external.
Paper: Global regulation of gene expression in response to cysteine availability in Clostridium perfringens. Gaelle André, et al. BMC Microbiol. 2010;10:234-234. PMC2940859, F1
Pathway figure: Reconstruction of sulfur metabolism in C
